MNXR191946: glyceraldehyde-3-phosphate dehydrogenase (NADP(+)) (phosphorylating)

Reaction: Glyceric acid 1,3-biphosphate (MNXM1364465) + NADPH (MNXM738702) = D-glyceraldehyde 3-phosphate (MNXM1372045) + 3 H(+) (MNXM1) + NADP(+) (MNXM5) + phosphate (MNXM9)
Mass and charge balanced.
Compounds:
- Glyceric acid 1,3-biphosphate (MNXM1364465; chebi:89363), C3H8O10P2, charge 0, SMILES O=C(OP(=O)(O)O)C(O)COP(=O)(O)O
- NADPH (MNXM738702; chebi:57783), C21H26N7O17P3, charge -4, SMILES NC(=O)C1=CN([C@@H]2O[C@H](COP(=O)([O-])OP(=O)([O-])OC[C@H]3O[C@@H](N4C=NC5=C4N=CN=C5N)[C@H](OP(=O)([O-])[O-])[C@@H]3O)[C@@H](O)[C@H]2O)C=CC1
- D-glyceraldehyde 3-phosphate (MNXM1372045; chebi:59776), C3H5O6P, charge -2, SMILES O=C[C@H](O)COP(=O)([O-])[O-]
- H(+) (MNXM1; mnx:PROTON), H, charge 1, SMILES [H+]
- NADP(+) (MNXM5; chebi:58349), C21H25N7O17P3, charge -3, SMILES NC(=O)C1=CC=C[N+]([C@@H]2O[C@H](COP(=O)([O-])OP(=O)([O-])OC[C@H]3O[C@@H](N4C=NC5=C4N=CN=C5N)[C@H](OP(=O)([O-])[O-])[C@@H]3O)[C@@H](O)[C@H]2O)=C1
- phosphate (MNXM9; chebi:43474), HO4P, charge -2, SMILES [H]OP(=O)([O-])[O-]
EC numbers: 1.2.1.13 (glyceraldehyde-3-phosphate dehydrogenase (NADP(+)) (phosphorylating)); 1.2.1.59 (glyceraldehyde-3-phosphate dehydrogenase (NAD(P)(+)) (phosphorylating)); 1.2.1.9 (glyceraldehyde-3-phosphate dehydrogenase (NADP(+)))

The same reaction in each source database:
- SABIO-RK 1335: D-Glyceraldehyde 3-phosphate + Phosphate + NADP+ = Glycerate 1,3-bisphosphate + H+ + NADPH
